Cross-platform transcriptomic profiling of the response to recombinant human erythropoietin
Cross-platform transcriptomic profiling of the response to recombinant human erythropoietin. Guan Wang, et al. Sci Rep. 2021;11:21705. PMC8568984, F4

Enhanced high-level Reactome pathway diagram for O2/CO2 exchange in erythrocytes by expression overlay with the MGI RNA-seq Post7 dataset (credit: Jassal B and May B at European Bioinformatics Institute; New York University Langone Medical Center; Ontario Institute for Cancer Research; Oregon Health and Science University). This high-level diagram represents two subpathways, namely erythrocyte take up oxygen and release carbon dioxide and erythrocyte take up carbon dioxide and release oxygen. The green band indicates the proportion of the pathway that is represented in the MGI RNA-seq Post7 dataset, and the colour (green) represents the down-regulation of the pathway genes. The grey bar contains the information on the number of pathway entities in the query dataset, the total number of the pathway entities, and the FDR corrected over-representation probability.

Possible Homo sapiens genes, matched automatically to the figure's text: SLC4A1, CA12, AQP1, RHAG
